Olfr287 (MGI:MGI:3030121)
GO-CAM causal activity model. Organism: Mus musculus.

Annotated activities:
- Or10ad1 acts causally upstream of or within G protein-coupled receptor signaling pathway [sequence alignment: PMID 14611657]
- Or10ad1 acts causally upstream of or within sensory perception of smell [sequence alignment: PMID 14611657]
- Or10ad1 has olfactory receptor activity [sequence alignment: PMID 14611657]
Other statements:
- Or10ad1 (located in membrane) [sequence alignment: PMID 14611657]